Candidate Homo sapiens genes, from OCR of the figure and alias matching: TH, PLIN1, CIDEC, FABP4, ADIPOQ

Caption: SMAD signaling and regulation in adipogenesis. Black arrows represent the proposed pathway of BMP/TGF-β signaling that leads to adipogenesis. BMPs and the type I receptor kinases, including ALK2, and ALK3 () activate SMAD1/5/8 signaling (orange rectangles labeled S158) by C-terminal phosphorylation (red circled P). Activated SMAD1/5/8 form a trimeric complex with SMAD4 (grey rectangles labeled S4), which translocates to the nucleus to directly or indirectly regulate expression of adipogenic genes, including Pparg, Plin1, Cidec, Fabp4 and Adipoq. SMAD2/3 signaling (light blue rectangles labeled S23) is inactive in adipogenesis. Blue arrows represent the proposed pathway of BMP/TGF-β signaling in adipogenesis arrest. Differentiating 3T3-L1 cells treated with anti-adipogenic traps and ligands show both SMAD2/3 activation and SMAD1/5/8 inhibition. SMAD2/3 activating kinases or SMAD2/3 regulated genes could negatively regulate SMAD1/5/8 signaling by inducing its hyperphosphorylation (blue circled P), which may lead to reduced SMAD1/5/8 nuclear translocation and transcriptional activity.
Paper: Smad2/3 Activation Regulates Smad1/5/8 Signaling via a Negative Feedback Loop to Inhibit 3T3-L1 Adipogenesis. Senem Aykul, et al. Int J Mol Sci. 2021 Aug;22(16):8472. PMC8395197, F8
Pathway figure: Smad2/3 Activation Regulates Smad1/5/8 Signaling via a Negative Feedback Loop to Inhibit 3T3-L1 Adipogenesis
